# biuret amidohydrolase
KEGG ortholog K23359
Symbol: biuH
EC: 3.5.1.84

Reactions catalysed:
Biuret + H2O <=> Urea-1-carboxylate + Ammonia (R05563)

Pathways:
Atrazine degradation (map00791)
Metabolic pathways (map01100)
Microbial metabolism in diverse environments (map01120)

Functional classification:
Enzymes > 3. Hydrolases > 3.5  Acting on carbon-nitrogen bonds, other than peptide bonds > 3.5.1  In linear amides > 3.5.1.84  biuret amidohydrolase

Cross-references:
COG: COG1335
GO: 0018750

References:
Esquirol L et al. Structural and biochemical characterization of the biuret hydrolase (BiuH) from the cyanuric acid catabolism pathway of Rhizobium leguminasorum bv. viciae 3841. PLoS One 13:e0192736 (2018) PMID:29425231
